ARF6 (ADP-ribosylation factor 6)
Signalling relations curated in SPIKE. Organism: Homo sapiens.

- Member of: ARF (family)
- Interacts with: DDOST (Y2H) [PMID 17145710]; DCTN1 (Y2H) [PMID 17145710]; DDX5 (Y2H) [PMID 17145710]; DDX19B (Y2H) [PMID 17145710]; GANAB (Y2H) [PMID 17145710]; DHPS (Y2H) [PMID 17145710, 17353931]; DYNC1H1 (Y2H) [PMID 17145710, 17353931]; HSPA4L (Y2H) [PMID 17145710]; QTRT1 (Y2H) [PMID 17145710]; EIF6 (Y2H) [PMID 17145710, 17353931]; NUDC (Y2H) [PMID 17145710]; CS (Y2H) [PMID 17145710]; NUP93 (Y2H) [PMID 17145710]; IMMT (Y2H) [PMID 17145710]; KIF5B (Y2H) [PMID 17145710]; CLIC1 (Y2H) [PMID 17145710]; XPO5 (Y2H) [PMID 17145710]; HYOU1 (Y2H) [PMID 17145710]; UBE2D3 (Y2H) [PMID 17145710]; EXOC5 (IP) [PMID 16713569]; MCM3 (Y2H) [PMID 17145710]; MAT2A (Y2H) [PMID 17145710]; RABGAP1 (Y2H) [PMID 17145710]; SEC11A (Y2H) [PMID 17145710]; CACYBP (Y2H) [PMID 17145710]
- Interacts with: VHL (Y2H) [PMID 17145710]; UQCRC2 (Y2H) [PMID 17145710]; PIP5K1A (IP) [PMID 16189514]; EIF3E (Y2H) [PMID 17145710]; YARS1 (Y2H) [PMID 17145710, 17353931]; KHSRP (Y2H) [PMID 17145710]; IMPDH2 (Y2H) [PMID 17145710]; IPO11 (Y2H) [PMID 17145710]; SF3B1 (Y2H) [PMID 17145710]; ACLY (Y2H) [PMID 17145710]; APEX1 (Y2H) [PMID 17145710]; PCBP3 (Y2H) [PMID 17145710]; EPPK1 (Y2H) [PMID 17145710, 17353931]; COPS4 (Y2H) [PMID 17145710]; NCLN (Y2H) [PMID 17145710]; EIF4G1 (Y2H) [PMID 17145710]; SRPRB (Y2H) [PMID 17145710]; PFDN2 (Y2H) [PMID 17145710]; PFKP (Y2H) [PMID 17145710]; PGD (Y2H) [PMID 17145710]; IQGAP1 (Y2H) [PMID 17145710, 17353931]; GSPT1 (Y2H) [PMID 17145710]; PABPC4 (Y2H) [PMID 17145710, 17353931]; HDLBP (Y2H) [PMID 17145710]; GTF2I (Y2H) [PMID 17145710]
- Interacts with: HLA-B (Y2H) [PMID 17145710]; GART (Y2H) [PMID 17145710, 17353931]; GDI2 (Y2H) [PMID 17145710]; GCLM (Y2H) [PMID 17145710]; GLS (Y2H) [PMID 17145710]; LRPPRC (Y2H) [PMID 17145710, 17353931]; TRIM28 (Y2H) [PMID 17145710]; SF3A1 (Y2H) [PMID 17145710]; MSH2 (Y2H) [PMID 17145710]; MTHFD1 (Y2H) [PMID 17145710]; HNRNPM (Y2H) [PMID 17145710]; NASP (Y2H) [PMID 17145710]; SLC3A2 (Y2H) [PMID 17145710]; CYTH2 (IP) [PMID 16189514]; ARFIP2 (IP) [PMID 16189514]; SMARCC1 (Y2H) [PMID 17145710]; SNRPA1 (Y2H) [PMID 17145710]; EEF1E1 (Y2H) [PMID 17145710]; NPEPPS (Y2H) [PMID 17145710]; SEPTIN2 (Y2H) [PMID 17145710]; TRIM23 (Y2H) [PMID 17145710]; ARRB1 (IP) [PMID 16189514]; ARRB2 (IP) [PMID 16189514]; SRP14 (Y2H) [PMID 17145710]; SSR4 (Y2H) [PMID 17145710]
- Interacts with: TARS1 (Y2H) [PMID 17145710]; OAT (Y2H) [PMID 17145710]; ATP6V1C1 (Y2H) [PMID 17145710]; AIMP1 (Y2H) [PMID 17145710]; PSMD8 (Y2H) [PMID 17145710]; BTF3 (Y2H) [PMID 17145710]; AP3D1 (IP) [PMID 16189514]; RGS10 (Y2H) [PMID 17145710]; EIF3G (Y2H) [PMID 17145710]; EIF3I (Y2H) [PMID 17145710]; RTCA (Y2H) [PMID 17145710]; RPN2 (Y2H) [PMID 17145710]; RPN1 (Y2H) [PMID 17145710]; RPS29 (Y2H) [PMID 17145710]; POLD1 (Y2H) [PMID 17145710]; PLS1 (Y2H) [PMID 17145710]; ANXA2 (Y2H) [PMID 17145710]; RAB3GAP2 (Y2H) [PMID 17145710]; ECPAS (IP) [PMID 17353931]; CCDC47 (Y2H) [PMID 17145710]; RCC2 (Y2H) [PMID 17145710]; DNAAF5 (Y2H) [PMID 17145710]; FANCI (Y2H) [PMID 17145710]